A KEGG ortholog group

## Functional classification
* KEGG Orthology (KO) > Brite Hierarchies > Protein families: genetic information processing > Ubiquitin system
* Ubiquitin system > Ubiquitin ligases (E3) > Multi subunit type E3 > SCF complex > Target recognizing subunit (F-box)

Name of this ortholog: F-box and WD-40 domain protein 2
KEGG ortholog K10261
Symbol: FBXW2, MD6

## Genes in model organisms
* Homo sapiens (human): FBXW2
* Mus musculus (house mouse): Fbxw2
* Rattus norvegicus (rat): Fbxw2
* Danio rerio (zebrafish): fbxw2

## References
* Chiang MH et al. Ubiquitin-conjugating enzyme UBE2D2 is responsible for FBXW2 (F-box and WD repeat domain containing 2)-mediated human GCM1 (glial cell missing homolog 1) ubiquitination and degradation. Biol Reprod 79:914-20 (2008) doi:10.1095/biolreprod.108.071407
